# C1d-C1d:C1b+*-*+C8y:C1a+C1a+C8y-C1a+C1a+C8y
KEGG reaction class RC02937 (atom-type changes at the reaction centre, the different atoms and the matched atoms)

Substrate-product pairs:
- Bisphenol A / 4-Methyl-2,4-bis-(p-hydroxyphenyl)pent-1-ene

Reactions:
- 2 Bisphenol A <=> 4-Methyl-2,4-bis-(p-hydroxyphenyl)pent-1-ene (R06880)

Pathways:
- Bisphenol degradation (rn00363)
- Microbial metabolism in diverse environments (rn01120)
